# SURF1
Type: protein
Organism: Homo sapiens
Identifier: Q15526
Protein name: Surfeit locus protein 1

Curated causal relations that act on it:
MYC (Myc proto-oncogene protein) increases the expression of SURF1 by transcriptional regulation (indirect).
  Evidence (PMID 10858544; Homo sapiens): We show that although the Surf-1/Surf-2 promoter does not contain Myc binding sites (E-boxes), Myc over-expression, or the activation of a Myc-oestrogen receptor fusion protein, activates transcription in the Surf-1 direction and that this response to Myc requires a functional YY1 binding site. Our data suggest that the MAP kinase cascade is required for the stimulation of Surf-1 promoter activity and that the Myc-YY1 interaction mediates this response.

YY1 (Transcriptional repressor protein YY1) increases the expression of SURF1 by transcriptional regulation (indirect).
  Evidence (PMID 10858544; Homo sapiens): We show that although the Surf-1/Surf-2 promoter does not contain Myc binding sites (E-boxes), Myc over-expression, or the activation of a Myc-oestrogen receptor fusion protein, activates transcription in the Surf-1 direction and that this response to Myc requires a functional YY1 binding site. Our data suggest that the MAP kinase cascade is required for the stimulation of Surf-1 promoter activity and that the Myc-YY1 interaction mediates this response.